# (-)-Jasmonoyl-L-isoleucine
KEGG compound C18699
Also called: (-)-JA-L-Ile

[Properties]
  Formula: C18H29NO4
  Exact mass: 323.2097
  Mol weight: 323.43

[Pathways]
  Plant hormone signal transduction (map04075)

[Classification]
  Lipids > FA  Fatty acyls > FA02 Octadecanoids > FA0202 Jasmonic acids

[Cross-references]
  PubChem: 124489373
  ChEBI: 81897
  LIPIDMAPS: LMFA02020209
  PDB-CCD: JAI[PDBj]
